# BMI1 (BMI1 proto-oncogene, polycomb ring finger)

Organism: Homo sapiens
Source: UbiBrowser, known E3 ligase substrates

E3 family: RING

Substrates (16):
- GMNN (geminin DNA replication inhibitor): PMID 22199232
- H2AC1 (H2A clustered histone 1): In previous studies, we identified the histone H2A ubiquitin ligase as Ring2, together in a complex with Ring1, Bmi1, and HPH2 (human polyhomeotic 2); PMID 16751658
- H2AC12 (H2A clustered histone 12): Monoubiquitination of Lys-120 by RING1 and RNF2/RING2 complex gives a specific tag for epigenetic transcriptional repression and participates in X chromosome inactivation of female mammals
- H2AC14 (H2A clustered histone 14): Monoubiquitination of Lys-120 by RING1 and RNF2/RING2 complex gives a specific tag for epigenetic transcriptional repression and participates in X chromosome inactivation of female mammals
- H2AC17 (H2A clustered histone 17): Monoubiquitination of Lys-120 by RING1 and RNF2/RING2 complex gives a specific tag for epigenetic transcriptional repression and participates in X chromosome inactivation of female mammals
- H2AC18 (H2A clustered histone 18): PMID 21772249
- H2AC20 (H2A clustered histone 20): PMID 16714294
- H2AC21 (H2A clustered histone 21): Monoubiquitination of Lys-120 by RING1 and RNF2/RING2 complex gives a specific tag for epigenetic transcriptional repression and participates in X chromosome inactivation of female mammals
- H2AC25 (H2A clustered histone 25): Monoubiquitination of Lys-120 by RING1 and RNF2/RING2 complex gives a specific tag for epigenetic transcriptional repression and participates in X chromosome inactivation of female mammals
- H2AC4 (H2A clustered histone 4): PMID 16359901
- H2AC6 (H2A clustered histone 6): Monoubiquitination of Lys-120 by RING1 and RNF2/RING2 complex gives a specific tag for epigenetic transcriptional repression and participates in X chromosome inactivation of female mammals
- H2AC7 (H2A clustered histone 7): PMID 16359901
- H2AX (H2A.X variant histone): We found that BMI1 and RING2 are recruited to sites of DNA double-strand breaks (DSBs) where they contribute to the ubiquitylation of gamma-H2AX.; PMID 20921134
- H2AZ1 (H2A.Z variant histone 1): Finally, ubiquitylation of H2A.Z is mediated by the RING1b E3 ligase of the human polycomb complex, further supporting a silencing role of ubiquitylated H2A.Z; PMID 17636032
- RNF2 (ring finger protein 2): BAP1 mediated deubiquitination of 'Lys-48'-linked polyubiquitin chains; deubiquitination by BAP1 does not seem to stabilize the protein (By similarity)
- RRM1 (ribonucleotide reductase catalytic subunit M1): Ubiquitination and degradation of ribonucleotide reductase M1 by the polycomb group proteins RNF2 and Bmi1 and cellular response to gemcitabine.; PMID 24614341
